Automatic matches of the figure's words to Homo sapiens gene names (unchecked): FLT3, NOX4, PTPRJ

Caption: Biosynthesis and major signalling pathways activated by FLT3 wildtype (WT) (a) and FLT3 with internal tandem duplication (ITD) mutation (b). (a) Wildtype (WT) FLT3 is synthesized and processed in the endoplasmic reticulum (ER) and the GOLGI and reaches the plasma membrane (PM) as inactive monomer. Binding of the FLT3 ligand (FL) induces dimerization, autophosphorylation and induction of downstream signalling. This comprises activation of the Ras/mitogen activated protein kinase (MAPK) pathway and the phosphoinositol-3 kinase (PI3K)/AKT pathway from the PM and to some extent STAT5 phosphorylation from endosomes (not shown). Consequently, FLT3 WT signalling induces proliferation and differentiation of haematopoietic progenitor cells. FLT3 WT is inactivated via dephosphorylation by protein tyrosine phosphatases (PTPs) such as the transmembrane PTPRJ but also cytoplasmic PTPs such as SHP-1. (b) FLT3 with internal tandem duplication (ITD) mutations in the juxtamembrane region is constitutively and ligand-independently active at the PM and preferentially at endomembranes such as ER and endosomes (not shown). In particular, STAT5 is aberrantly activated at endomembranes. FLT3 ITD induces reactive oxygen species (ROS) production via activation of NADPH oxidase (NOX) 4. As a consequence, PTPRJ gets inactivated via oxidation of catalytic active cysteine residues. Dimerization of PTPRJ also reduces its catalytic activity. FLT3 ITD signalling can be blunted by the use of specific tyrosine kinase inhibitors (TKI) that are in clinical use. However, secondary mutations in FLT3 can cause inhibitor-resistance. Potential novel therapeutics comprise inhibitors of STAT5, ROS quencher and peptides that prevent dimerization of PTPRJ, thereby enhancing its activity.
Paper: Novel Approaches to Target Mutant FLT3 Leukaemia. Jörg P. Müller, et al. Cancers (Basel). 2020 Oct;12(10):2806. PMC7600363, Figure 2
Pathway figure: Biosynthesis and major signalling pathways activated by FLT3 wildtype (WT) (a) and FLT3 with internal tandem duplication (ITD) mutation (b)
